Pathway figure: Pathogenic Role of PI3K/AKT Pathway in Cancer Onset and Drug Resistance: An Updated Review
Paper: The Pathogenic Role of PI3K/AKT Pathway in Cancer Onset and Drug Resistance: An Updated Review. Federica Rascio, et al. Cancers (Basel). 2021 Aug;13(16):3949. PMC8394096, F1
Possible Homo sapiens genes, matched automatically to the figure's text: BAX, BAD, XIAP, MDM2, PAK1, PTEN, AKT1
Possible Mus musculus genes, matched automatically to the figure's text: Bax, Bad, Xiap, Mdm2, Pak1, Pten, Akt1, Mtor, Rictor

Caption: Involvement of PI3K/Akt/mTOR signalling pathways in the development of cancers. As illustrated, the auto-phosphorylation of PI3K leads to the activation of Akt, through PIP2 to PIP3 conversion. PI3K/Akt and mTORC1 contribute to tumour growth and the energy storage of cancer cells. The upregulation of Akt Promotes the phosphorylation of target genes and proteins which promote the inhibition of apoptosis and autophagy. Deregulated miRNAs also contribute to cancer cell proliferation.
